Binding, Thyroid binding globulin in serum leads to Displacement, Serum thyroxine (T4) from carrier protein
Key event relationship 2250, AOP-Wiki
Upstream event: Binding, Thyroid binding globulin in serum
Downstream event: Displacement, Serum thyroxine (T4) from carrier protein

Taxa (evidence): African clawed frog

Part of:
- Competitive binding to thyroid hormone carrier protein thyroid binding globulin (TBG) leading to altered amphibian metamorphosis (AOP 367)